Co2-MtmC-Proteins (cpd26744) in ModelSEED biochemistry

formula C54H80R2CoN14O9, charge 0; SMILES *[NH2+][C@@H](Cc1c[nH]c[n+]1[Co-3]123<-[N]4=C5C(C)=C6[N]1[C@H]([C@H](CC(N)=O)[C@@]6(C)CCC(=O)NC[C@@H](C)O)[C@]1(C)[N+]2=C(C(C)=C2[N]->3=C(C=C4C(C)(C)[C@@H]5CCC(N)=O)[C@@H](CCC(N)=O)[C@]2(C)CC(N)=O)[C@@H](CCC(N)=O)[C@]1(C)CC(N)=O)C(*)=O

Synonyms: a [Co(II) methylamine-specific corrinoid protein]

MetaCyc Co2-MtmC-Proteins

Consumed in:
- ATP + Co2-MtmC-Proteins + Donor-H2 <=> ADP + Phosphate + Acceptor + MtmC-Proteins (rxn23245)
- H2O + ATP + Co2-MtmC-Proteins + Reduced-ferredoxins <=> ADP + Phosphate + H+ + MtmC-Proteins + Oxidized-ferredoxins (rxn41743)
- H2O + ATP + RH + Co2-MtmC-Proteins <=> ADP + Phosphate + 2 H+ + Acceptor + MtmC-Proteins (rxn60153)